A KEGG ortholog group

Pathways:
* Non-homologous end-joining (map03450)

Functional classification:
* KEGG Orthology (KO) > Brite Hierarchies > Protein families: genetic information processing > DNA repair and recombination proteins
* DNA repair and recombination proteins > Eukaryotic type > DSBR (double strand breaks repair) > NHEJ (non-homologous end-joining) > DNA Ligase 4 complex

Name of this ortholog: ligase-interacting factor 1
KEGG ortholog K10982
Symbol: LIF1

Genes in model organisms:
* Saccharomyces cerevisiae (budding yeast): LIF1

References:
* Herrmann G et al. Saccharomyces cerevisiae LIF1: a function involved in DNA double-strand break repair related to mammalian XRCC4. EMBO J 17:4188-98 (1998) PMID:9670033
